Organism: Shewanella oneidensis (strain ATCC 700550 / JCM 31522 / CIP 106686 / LMG 19005 / NCIMB 14063 / MR-1)

Member: 2-methylcitrate dehydratase (2-methyl-trans-aconitate forming), gene acnD (SO_0343), UniProt Q8EJW3, EC 4.2.1.117, 4.2.1.3
  (2S,3S)-2-methylcitrate = 2-methyl-trans-aconitate + H2O [RHEA:26522] PMID:14702315
  citrate = D-threo-isocitrate [RHEA:10336] PMID:14702315
  Cofactors: [4Fe-4S] cluster
  Regulation: Inhibited by ferricyanide and EDTA.
  Function: Involved in the catabolism of short chain fatty acids (SCFA) via the 2-methylcitrate cycle II (propionate degradation route). In vivo under anaerobic conditions, AcnD catalyzes the stereospecific dehydration of (2S,3S)-methylcitrate (2-MC) to yield the trans isomer of 2-methyl-aconitate (2-MCA). AcnD can also accept citrate and cis-aconitate, but with a lower efficiency. 2-methylisocitrate and isocitrate are not substrates.
  Evidence for the pathway: curator inference (PMID:14702315)
Member: 2-methylisocitrate lyase, gene prpB (SO_0345), UniProt Q8EJW1, EC 4.1.3.30
  (2S,3R)-3-hydroxybutane-1,2,3-tricarboxylate = pyruvate + succinate [RHEA:16809]
  Cofactors: Mg(2+)
  Function: Involved in the catabolism of short chain fatty acids (SCFA) via the 2-methylcitrate cycle I (propionate degradation route). Catalyzes the thermodynamically favored C-C bond cleavage of (2R,3S)-2-methylisocitrate to yield pyruvate and succinate via an alpha-carboxy-carbanion intermediate.
  Evidence for the pathway: by sequence model
Member: 2-methylcitrate synthase, gene prpC (SO_0344), UniProt Q8EJW2, EC 2.3.3.5, 2.3.3.16
  propanoyl-CoA + oxaloacetate + H2O = (2S,3S)-2-methylcitrate + CoA + H(+) [RHEA:23780]
  oxaloacetate + acetyl-CoA + H2O = citrate + CoA + H(+) [RHEA:16845]
  Function: Involved in the catabolism of short chain fatty acids (SCFA) via the tricarboxylic acid (TCA)(acetyl degradation route) and via the 2-methylcitrate cycle II (propionate degradation route). Catalyzes the Claisen condensation of propionyl-CoA and oxaloacetate (OAA) to yield 2-methylcitrate (2-MC) and CoA (PubMed:14702315). Catalyzes the condensation of oxaloacetate with acetyl-CoA (By similarity).
  Evidence for the pathway: curator inference
Member: 2-methyl-aconitate isomerase, gene prpF (SO_0342), UniProt Q8EJW4, EC 5.3.3.-
  2-methyl-trans-aconitate = 2-methyl-cis-aconitate [RHEA:37751] PMID:17567742
  Function: Involved in the catabolism of short chain fatty acids (SCFA) via the 2-methylcitrate cycle II (propionate degradation route). PrpF catalyzes the cis-trans isomerization of 2-methyl-aconitate through a base-catalyzed proton abstraction coupled with a rotation about C2-C3 bond of 2-methyl-aconitate.
  Evidence for the pathway: curator inference (PMID:14702315)

Pathway: propanoate degradation (organic acid metabolism) in Shewanella oneidensis (strain ATCC 700550 / JCM 31522 / CIP 106686 / LMG 19005 / NCIMB 14063 / MR-1).
